Fibroblast growth factor 19 (FGF19, UniProt O95750)

Organism: Homo sapiens

Function:
Involved in the suppression of bile acid biosynthesis through down-regulation of CYP7A1 expression, following positive regulation of the JNK and ERK1/2 cascades. Stimulates glucose uptake in adipocytes. Activity requires the presence of KLB and FGFR4.

Regulation:
Fibroblast growth factor 19 activates (+) Fibroblast growth factor receptor 1-4
Fibroblast growth factor 19 activates (+) Fibroblast growth factor 19
Fibroblast growth factor 19 activates (+) Fibroblast growth factor receptor 4